UDP-D-galactose + Lc3Cer <=> UDP + Paragloboside
KEGG reaction R05977

## Equation
UDP-D-galactose + Lc3Cer <=> UDP + Paragloboside

## Pathways
  Glycosphingolipid biosynthesis - lacto and neolacto series (map00601)
  Metabolic pathways (map01100)

## Modules
  Glycosphingolipid biosynthesis, neolacto-series, LacCer => nLc4Cer (M00071)

## Enzymes
  neolactotriaosylceramide beta-1,4-galactosyltransferase (EC 2.4.1.275)
  (EC 2.4.1.-)

## Orthologs
  beta-1,4-galactosyltransferase 1 (B4GALT1, K07966): human B4GALT1
  beta-1,4-galactosyltransferase 2 (B4GALT2, K07967): human B4GALT2
  beta-1,4-galactosyltransferase 3 (B4GALT3, K07968): human B4GALT3
  beta-1,4-galactosyltransferase 4 (B4GALT4, K07969): human B4GALT4

## Comment
  Same as: R09755

## Cross-references
  RHEA: 31502
